glycogen
Type: small molecule
Organism: Homo sapiens
Identifier: CHEBI:28087

Curated causal relations that act on it:
GBE1 (1,4-alpha-glucan-branching enzyme) up-regulates the quantity of glycogen (small molecule) by chemical modification.
  Evidence (PMID 26199317; Homo sapiens): Glycogen branching enzyme 1 (GBE1) plays an essential role in glycogen biosynthesis by generating α-1,6-glucosidic branches from α-1,4-linked glucose chains, to increase solubility of the glycogen polymer. In eukaryotes, glycogenin (EC 2.4.1.186) initiates the synthesis of the linear glucan chain (2), which is elongated by glycogen synthase (GYS, EC 2.4.1.11) (3), functioning in concert with glycogen branching enzyme (GBE, EC 2.4.1.18) to introduce side chains

α-D-glucosyl-glycogenin (complex: UDP-alpha-D-glucose(2-), Glycogenin) up-regulates the quantity of glycogen (small molecule) as its precursor.
  Evidence (PMID 26199317; Homo sapiens): Glycogen branching enzyme 1 (GBE1) plays an essential role in glycogen biosynthesis by generating α-1,6-glucosidic branches from α-1,4-linked glucose chains, to increase solubility of the glycogen polymer. In eukaryotes, glycogenin (EC 2.4.1.186) initiates the synthesis of the linear glucan chain (2), which is elongated by glycogen synthase (GYS, EC 2.4.1.11) (3), functioning in concert with glycogen branching enzyme (GBE, EC 2.4.1.18) to introduce side chains

PYG (protein family: PYGL, PYGB, PYGM) down-regulates the quantity of glycogen (small molecule) by chemical modification.
  Evidence (PMID 3346228; Homo sapiens): Mammalian glycogen phosphorylases are found in at least three isozymic forms that can be distinguished by functional and structural properties as well as by the tissues in which they are preferentially expressed […] Each phosphorylase isozyme fulfills different physiological requirements even though all forms of the enzyme catalyze the same reaction, the phosphorolysis of glycogen to yield glucose 1-phosphate.

PYGB (Glycogen phosphorylase, brain form) down-regulates the quantity of glycogen (small molecule) by chemical modification.
  Evidence (PMID 3346228; Homo sapiens): Mammalian glycogen phosphorylases are found in at least three isozymic forms that can be distinguished by functional and structural properties as well as by the tissues in which they are preferentially expressed […] Each phosphorylase isozyme fulfills different physiological requirements even though all forms of the enzyme catalyze the same reaction, the phosphorolysis of glycogen to yield glucose 1-phosphate.

PYGL (Glycogen phosphorylase, liver form) down-regulates the quantity of glycogen (small molecule) by chemical modification.
  Evidence (PMID 3346228; Homo sapiens): Mammalian glycogen phosphorylases are found in at least three isozymic forms that can be distinguished by functional and structural properties as well as by the tissues in which they are preferentially expressed […] Each phosphorylase isozyme fulfills different physiological requirements even though all forms of the enzyme catalyze the same reaction, the phosphorolysis of glycogen to yield glucose 1-phosphate.

PYGM (Glycogen phosphorylase, muscle form) down-regulates the quantity of glycogen (small molecule) by chemical modification.
  Evidence (PMID 3346228; Homo sapiens): Mammalian glycogen phosphorylases are found in at least three isozymic forms that can be distinguished by functional and structural properties as well as by the tissues in which they are preferentially expressed […] Each phosphorylase isozyme fulfills different physiological requirements even though all forms of the enzyme catalyze the same reaction, the phosphorolysis of glycogen to yield glucose 1-phosphate.